MNXR137769: muconate transport in via proton symport

Reaction: PMF [side 1] + cis,cis-muconate [side 1] = PMF [side 2] + cis,cis-muconate [side 2]
Mass and charge balanced. Transport between compartments.
Compounds:
- PMF (MNXM01; mnx:PMF), H, charge 1, SMILES [H+]
- cis,cis-muconate (MNXM1371012; chebi:32379), C6H4O4, charge -2, SMILES O=C([O-])/C=C\C=C/C(=O)[O-]

The same reaction in each source database:
- ModelSEED rxn13854 (muconate transport in via proton symport; MUCtr): H+ [outside] + cis,cis-Muconate [outside] = H+ [inside] + cis,cis-Muconate [inside]
